Organism: Homo sapiens
Source: OmniPath curated transcription factor targets

Targets, with the resources that list them (538):
- PFDN4 (prefoldin subunit 4): ENCODE-proximal
- IRF2BP2: ENCODE-proximal
- SNAPC3: ENCODE-proximal
- BRCA1: ENCODE-distal
- COA4: ENCODE-proximal
- INKA2: ENCODE-proximal
- NR1D1: ENCODE-proximal
- SP5: ENCODE-proximal
- CEP44: ENCODE-proximal
- AFP: ENCODE-proximal
- BIRC5: CollecTRI, DoRothEA, TRRUST; PMID 19131553, 19662654, 19778454
- H2AC1: ENCODE-distal
- TIAL1: ENCODE-proximal
- JUN: CollecTRI, DoRothEA, TRRUST; PMID 19671687
- UBR4: ENCODE-distal
- SKP1: DoRothEA, ENCODE-distal, ReMap
- RPL13A: ENCODE-distal
- LGR5: CollecTRI, DoRothEA, ENCODE-proximal, TRRUST; PMID 21436631
- CA5A: ENCODE-proximal
- ASGR1: ENCODE-proximal
- BAHCC1: ENCODE-proximal
- APOB: ENCODE-proximal
- SH3BGRL2: ENCODE-proximal
- ZNF385B (zinc finger protein 385B): ENCODE-proximal
- TMEM143: ENCODE-proximal
- BHLHE40: DoRothEA, ENCODE-proximal, ReMap
- GPX2: ENCODE-proximal
- TUBB1: ENCODE-proximal
- MTF2: ENCODE-distal, ENCODE-proximal
- MDM4: ENCODE-proximal
- NKD1 (NKD inhibitor of Wnt signaling pathway 1): ENCODE-proximal
- RBMS1: ENCODE-proximal
- CS: ENCODE-proximal
- PAGE1: ENCODE-distal
- NACC1 (nucleus accumbens associated 1): ENCODE-distal
- TMEM123: ENCODE-proximal
- RHD: ENCODE-distal
- TCEA1: ENCODE-distal
- SAMSN1: ENCODE-distal
- NUDT3: ENCODE-distal
- VIM: ARACNe-GTEx, CollecTRI, DoRothEA, GEREDB, TRRUST; PMID 12750294
- AGT: ENCODE-proximal
- GATA1: ENCODE-distal
- HEPH: ENCODE-distal
- PICALM: ENCODE-distal
- TNFRSF19: ENCODE-proximal
- SLC25A28: DoRothEA, ENCODE-proximal, HOCOMOCO, ReMap
- ZNF292: ENCODE-proximal
- FUT8: ENCODE-distal
- NSMAF: ENCODE-distal
- MSH5: ENCODE-proximal
- CLTC: ENCODE-distal
- BUB1 (BUB1 mitotic checkpoint serine/threonine kinase): ENCODE-distal
- CDC14B: DoRothEA, ENCODE-proximal, ReMap
- CMBL: ENCODE-distal
- MAD2L1BP: ENCODE-proximal
- KRTAP3-1: ENCODE-proximal
- WNT4: CollecTRI, DoRothEA, HOCOMOCO, TRRUST; PMID 21436631
- MZT1 (mitotic spindle organizing protein 1): ENCODE-distal
- CMIP: ENCODE-proximal
- ZNF827 (zinc finger protein 827): ENCODE-proximal
- SPN: ENCODE-distal
- CARS1: ENCODE-distal
- PTEN: CollecTRI, DoRothEA, TRRUST; PMID 21132538
- TCF7L2: ENCODE-proximal
- BCL2L1: ENCODE-proximal
- IER5L: ENCODE-proximal
- CNTNAP2 (contactin associated protein 2): CollecTRI, DoRothEA, SIGNOR, TRRUST; PMID 22777675
- S100A10: DoRothEA, ENCODE-proximal, ReMap
- FMNL2: ENCODE-proximal
- SRSF1: ENCODE-proximal
- NOTCH3: ENCODE-distal
- GRB7: ENCODE-proximal
- RNASE4: ENCODE-proximal
- UBALD2: ENCODE-proximal
- KRTAP5-6: ENCODE-proximal
- MAGEB1: ENCODE-distal
- KIZ: ENCODE-proximal
- ZWINT: ENCODE-proximal
- CRLS1: ENCODE-proximal
- RMDN2: ENCODE-proximal
- STAT5A: ENCODE-distal
- GOSR2 (golgi SNAP receptor complex member 2): ENCODE-proximal
- EEIG1: ENCODE-proximal
- FABP1: ENCODE-proximal
- ASPSCR1: DoRothEA, ENCODE-proximal, ReMap
- SMYD3: DoRothEA, ENCODE-distal, ReMap
- TMEM41B: ENCODE-proximal
- HSPA4: ENCODE-proximal
- DSCR4: ENCODE-distal
- LGALS7B (galectin 7B): ENCODE-distal
- SERPINA11: ENCODE-proximal
- APOL4: ENCODE-distal
- VWDE: ENCODE-distal
- SURF4 (surfeit 4): ENCODE-proximal
- SMAD3: ENCODE-proximal
- YAF2: ENCODE-proximal
- CSNK1A1: ENCODE-proximal
- C1GALT1: ENCODE-proximal
- CLDN2 (claudin 2): CollecTRI, ENCODE-proximal, GEREDB; PMID 14751232
- EGR3 (early growth response 3): ENCODE-proximal
- SLC4A1: ENCODE-distal
- NSD2: ENCODE-distal
- CNOT1: ENCODE-distal
- RTBDN: ENCODE-distal
- PEMT: ENCODE-proximal
- TIGD5: ENCODE-proximal
- RHBDF2: ENCODE-proximal
- EIF2B4: ENCODE-proximal
- DUSP4: ENCODE-proximal
- HECTD1: ENCODE-proximal
- PRKCB: ENCODE-distal
- RHOBTB3: ENCODE-proximal
- RAB13: ENCODE-proximal
- H2AC8: ENCODE-distal
- ALDH1A2: ENCODE-distal
- CTCFL (CCCTC-binding factor like): ENCODE-distal
- SPATA12: ENCODE-proximal
- SHC1: ENCODE-proximal
- NCKAP1: ENCODE-distal
- TMEM209: ENCODE-distal
- ZNF703: ENCODE-proximal
- DIAPH2: ENCODE-proximal
- AMOTL2: DoRothEA, ENCODE-proximal, ReMap
- PPP1R12B (protein phosphatase 1 regulatory subunit 12B): ENCODE-proximal
- HNRNPLL: ENCODE-proximal
- SAMHD1: ENCODE-proximal
- ANKRD46: ENCODE-proximal
- MAGEA12: ENCODE-distal
- RBM6: ENCODE-proximal
- CCL16: ENCODE-proximal
- PGM2: ENCODE-distal
- ORC3: ENCODE-distal
- CTXN1: ENCODE-distal
- ZNRF3: DoRothEA, ENCODE-proximal, ReMap
- CBX5 (chromobox 5): ENCODE-distal
- KRT39: ENCODE-proximal
- AOPEP: ENCODE-proximal
- VCX: ENCODE-distal
- IGFBP1: ENCODE-proximal
- KLF10: ENCODE-proximal
- H2AC6: ENCODE-distal
- TRIM52 (tripartite motif containing 52): ENCODE-proximal
- ZNF460: ENCODE-distal
- KLF1: ENCODE-distal
- CKS1B: ENCODE-proximal
- AHDC1: ENCODE-proximal
- MATN3: ENCODE-proximal
- USP9X (ubiquitin specific peptidase 9 X-linked): ENCODE-distal
- RBM48: ENCODE-proximal
- MITF: CollecTRI, DoRothEA, GEREDB, Pavlidis2021, TRRUST; PMID 11382753, 21519923
- FUNDC2: ENCODE-proximal
- UGT1A1: ENCODE-proximal
- CDK12 (cyclin dependent kinase 12): ENCODE-proximal
- MAGEA3: ENCODE-distal
- ETV4: DoRothEA, ENCODE-proximal, ReMap
- H2BC5: ENCODE-distal
- TGFBR2: ENCODE-proximal
- SKP2: CollecTRI, DoRothEA, TRRUST; PMID 19174556
- HSF2BP: ENCODE-proximal
- MYEOV: ENCODE-distal
- TAF9: ENCODE-distal
- CFAP161: ENCODE-distal
- SLCO2B1: ENCODE-proximal
- AMDHD1: ENCODE-proximal
- BCS1L: ENCODE-proximal
- CCDC142: ENCODE-proximal
- TUBB3: ENCODE-proximal
- NFE2L2: ENCODE-proximal
- RECQL5: ENCODE-distal
- DHRS4L1: ENCODE-proximal
- PAAF1: ENCODE-proximal
- GIP: ENCODE-proximal
- DNAJB3P: ENCODE-proximal
- FAXDC2: ENCODE-distal, ENCODE-proximal
- GAGE4 (G antigen 4): ENCODE-distal
- APTX: ENCODE-proximal
- NTSR1: PAZAR; PMID 16299383
- RNASE8 (ribonuclease A family member 8): ENCODE-proximal
- MYC: CollecTRI, DoRothEA, ExTRI, NTNU.Curated, SIGNOR, TRRUST; PMID 15928669, 18852287, 19561604, 19662654, 19778454, 20133699, 21533051
- TP53BP2: ENCODE-distal
- ETFB: ENCODE-proximal
- IL1R1: ENCODE-proximal
- ID1: ENCODE-proximal
- ANO6: ENCODE-proximal
- SLC17A2: ENCODE-proximal
- CYB5R4: ENCODE-proximal
- TRMT1L: ENCODE-distal
- GOLPH3L: ENCODE-distal
- GRAMD1A: ENCODE-proximal
- HINT3: DoRothEA, ENCODE-proximal, ReMap
- DEFA5: CollecTRI, DoRothEA, TRRUST; PMID 19221600
- ITPRID2: ENCODE-distal
- GAGE12F: ENCODE-distal
- PPP2R5C: ENCODE-distal
- NUP214: ENCODE-distal
- NBPF1: ENCODE-proximal
- DCLRE1B: ENCODE-proximal
- SLC7A5P2: ENCODE-proximal
- SRC: ENCODE-proximal
- PLGRKT: ENCODE-proximal
- NR4A1: ENCODE-proximal
- LRRC61: ENCODE-distal
- SLC7A6: ENCODE-proximal
- TSPO: ENCODE-distal
- ZNF175: ENCODE-distal
- NODAL: ENCODE-proximal
- PIM1: DoRothEA, ENCODE-distal, ENCODE-proximal, ReMap
- MGST2: ENCODE-proximal
- LRPPRC (leucine rich pentatricopeptide repeat containing): ENCODE-distal
- ALG9: ENCODE-proximal
- SULT2A1: ENCODE-distal
- PASK: ENCODE-proximal
- GLT8D1 (glycosyltransferase 8 domain containing 1): ENCODE-proximal
- SKA2: ENCODE-proximal
- ZMIZ1: ENCODE-proximal
- RFFL: ENCODE-proximal
- ABCB1: ARACNe-GTEx, CollecTRI, DoRothEA, ReMap, SIGNOR, TRRUST; PMID 20459685
- GTPBP2: ENCODE-distal
- RHOXF2B (Rhox homeobox family member 2B): ENCODE-distal
- VCX3B: ENCODE-distal
- H3C3: ENCODE-distal
- EZH2: ENCODE-distal
- IST1: ENCODE-proximal
- GAGE1: ENCODE-distal
- MC1R: ENCODE-proximal
- B3GALT1: ENCODE-proximal
- TOMM40L: ENCODE-proximal
- FST: CollecTRI, DoRothEA, TRRUST; PMID 24667650
- SPCS1: ENCODE-proximal
- AHI1-DT: ENCODE-proximal
- NARF: ENCODE-proximal
- ZNF451: ENCODE-proximal
- EPB41: ENCODE-distal
- MT1X: ENCODE-proximal
- VCAN: CollecTRI, DoRothEA, TRRUST; PMID 19269971
- CDC42BPA: ENCODE-distal
- GREB1 (growth regulating estrogen receptor binding 1): ENCODE-proximal
- PSD3: ENCODE-proximal
- ZSCAN9: ENCODE-proximal
- CDIPT (CDP-diacylglycerol--inositol 3-phosphatidyltransferase): ENCODE-proximal
- MAP1LC3B: ENCODE-proximal
- RIF1: ENCODE-distal
- RPS27 (ribosomal protein S27): ENCODE-proximal
- HOXB9: ENCODE-distal
- H1-6: ENCODE-distal
- KCNH2: ENCODE-distal
- AP3M1: ENCODE-proximal
- SUPT4H1: ENCODE-proximal
- H1-3: ENCODE-distal
- GPAT4: ENCODE-proximal
- H1-1 (H1.1 linker histone, cluster member): ENCODE-distal
- KDM1A: ENCODE-proximal
- VEGFA: CollecTRI, DoRothEA, NTNU.Curated, TRRUST; PMID 15940626, 18952601
- SP9: ENCODE-proximal
- UGT2B10: ENCODE-proximal
- CLEC4C: CollecTRI, DoRothEA, TRRUST; PMID 20483924
- H2BC18 (H2B clustered histone 18): ENCODE-distal
- MIEN1: ENCODE-proximal
- SSTR2: CollecTRI, ExTRI, NTNU.Curated, SIGNOR; PMID 10207097
- CDS2: ENCODE-distal
- TCF7 (transcription factor 7): ENCODE-proximal
- FOXA1: DoRothEA, ENCODE-proximal, ReMap
- HRH1: ENCODE-proximal
- YARS1: ENCODE-distal
- SEMA7A: ENCODE-proximal
- RHBG: ENCODE-proximal
- COX20: ENCODE-proximal
- CSAG1: ENCODE-distal
- RASA4: ENCODE-distal
- HNMT: ENCODE-proximal
- TAGLN2: ENCODE-proximal
- AP4B1: ENCODE-proximal
- RESF1: ENCODE-proximal
- NR0B2: ENCODE-proximal
- OLA1: ENCODE-distal
- DHRS2: ENCODE-proximal
- FNIP1: ENCODE-proximal
- MCM4: ENCODE-distal
- GAGE2C: ENCODE-distal
- ZNF503-AS2: ENCODE-proximal
- SECTM1: ENCODE-proximal
- SLC16A11: DoRothEA, ENCODE-proximal, ReMap
- AJUBA (ajuba LIM protein): ENCODE-proximal
- TACC1: ENCODE-proximal
- RRBP1: ENCODE-proximal
- SLC7A5P1: ENCODE-proximal
- RRP1B: ENCODE-proximal
- ZNF805: ENCODE-distal
- HECA: CollecTRI, DoRothEA, TRRUST; PMID 22100912
- TMEM161A: ENCODE-proximal
- HNRNPR (heterogeneous nuclear ribonucleoprotein R): ENCODE-distal
- ATOH8: ENCODE-proximal
- TKTL1: ENCODE-distal
- CPED1: ENCODE-distal
- CNST: ENCODE-distal
- APOA2: ENCODE-proximal
- C2CD4A: ENCODE-proximal
- EEF1D: ENCODE-proximal
- FAM169A: ENCODE-proximal
- HIVEP1: ENCODE-proximal
- ARHGEF28: DoRothEA, ENCODE-proximal, ReMap
- IDI1: ENCODE-proximal
- BPIFB2: ENCODE-proximal
- CD44: CollecTRI, DoRothEA, ReMap, TRRUST; PMID 16311123
- ZFAND2A: ENCODE-proximal
- HES1: ENCODE-proximal
- SP8: ENCODE-proximal
- TGIF1: DoRothEA, ENCODE-proximal, JASPAR, ReMap
- CA8: ENCODE-distal
- AHI1: ENCODE-proximal
- GCNT1: ENCODE-proximal
- SMYD2: ENCODE-proximal
- VAT1L: ENCODE-distal
- ZNF563: DoRothEA, ENCODE-proximal, ReMap
- MRTFA: ENCODE-proximal
- H2BC9: ENCODE-distal
- SLC25A36: DoRothEA, ENCODE-proximal, ReMap
- NUP153: ENCODE-distal
- CGB1: ENCODE-proximal
- USP20: ENCODE-distal
- FZD2: ENCODE-distal
- NEK10: ENCODE-proximal
- MLLT6: ENCODE-proximal
- DCXR: ENCODE-proximal
- CCDC88A: ENCODE-proximal
- FGF18 (fibroblast growth factor 18): ENCODE-proximal
- IRAK1BP1: ENCODE-proximal
- GUK1: DoRothEA, ENCODE-proximal, ReMap
- GDF15: ENCODE-proximal
- ICAM4: ENCODE-distal
- PLD1: CollecTRI, DoRothEA, TRRUST; PMID 20442281
- TMEM177: ENCODE-proximal
- MNT: ENCODE-proximal
- THAP1: ENCODE-proximal
- KLF4: CollecTRI, DoRothEA, TRRUST; PMID 18977346
- CRAMP1: ENCODE-proximal
- RHOXF2: ENCODE-distal
- TM4SF1: ENCODE-proximal
- NATD1: ENCODE-proximal
- SNX17: ENCODE-proximal
- PGC: ENCODE-proximal
- BIRC6: ENCODE-distal
- CCL20: ENCODE-proximal
- HNF4A: ENCODE-proximal
- CTAG2: ENCODE-distal
- SMURF2: ENCODE-proximal
- GPD1L: ENCODE-distal
- STAR: ENCODE-distal
- AGO2: ENCODE-proximal
- ACSM3: ENCODE-distal
- RTCB: ENCODE-proximal
- SLC25A10: ENCODE-proximal
- PSME1: ENCODE-distal
- FOXRED2: ENCODE-proximal
- LY75: ENCODE-proximal
- MYO9B (myosin IXB): ENCODE-proximal
- CCND1: CollecTRI, DoRothEA, ENCODE-proximal, HOCOMOCO, ReMap, SIGNOR, TRRUST; PMID 19662654, 19778454, 20459685
- CCDC38: ENCODE-proximal
- ABHD12B: ENCODE-proximal
- FDFT1: ENCODE-distal
- HSDL1: ENCODE-proximal
- PRMT1: ENCODE-distal
- RHAG: ENCODE-distal
- H1-4: ENCODE-distal
- GORAB: ENCODE-proximal
- ICAM5: ENCODE-distal
- HK2: ENCODE-proximal
- CUEDC2: ENCODE-proximal
- ZBED5: ENCODE-proximal
- ZNF595: ENCODE-distal
- NUP155: ENCODE-proximal
- PRKAR1A: ENCODE-proximal
- MAGED2: ENCODE-proximal
- UBL7 (ubiquitin like 7): ENCODE-proximal
- INPP5D: ENCODE-proximal
- SPDL1: ENCODE-distal
- WDTC1: ENCODE-distal
- PAAT: ENCODE-proximal
- NRXN1 (neurexin 1): CollecTRI, DoRothEA, ReMap, SIGNOR, TRRUST; PMID 22777675
- CEP63: ENCODE-proximal
- SNX5: ENCODE-proximal
- ARL4A: ENCODE-distal
- EVA1A: ENCODE-proximal
- ROCK2: ENCODE-proximal
- HS6ST1: ENCODE-proximal
- VPS37B: ENCODE-proximal
- TNRC18: DoRothEA, ENCODE-proximal, ReMap
- FAM3B: ENCODE-proximal
- AXIN2: DoRothEA, ENCODE-proximal, ReMap
- SGPP1 (sphingosine-1-phosphate phosphatase 1): ENCODE-proximal
- PPID: ENCODE-proximal
- NR4A2: DoRothEA, ENCODE-proximal, ReMap
- SSR1: ENCODE-distal
- NFKBIA: ENCODE-proximal
- GGH: DoRothEA, ENCODE-proximal, ReMap
- PTPRG (protein tyrosine phosphatase receptor type G): ENCODE-proximal
- ST6GALNAC1: ENCODE-distal
- GPR158 (G protein-coupled receptor 158): ENCODE-distal
- SPATS2L: DoRothEA, ENCODE-proximal, ReMap
- NEDD9: DoRothEA, ENCODE-proximal, ReMap
- DKK1: ENCODE-proximal
- HCFC1: ENCODE-distal
- SOCS2: ENCODE-distal, ENCODE-proximal
- MYADM: ENCODE-proximal
- ZFHX3: ENCODE-proximal
- PCNP: ENCODE-proximal
- TMEM60: ENCODE-proximal
- NOP53: ENCODE-distal
- DNAAF1: ENCODE-proximal
- SLC7A5: ENCODE-proximal
- SERPINA1: ENCODE-distal, ENCODE-proximal
- ATF2: ENCODE-proximal
- KIF2A: ENCODE-proximal
- SDE2: ENCODE-distal
- SRD5A3: ENCODE-proximal
- ADAMTS3: ENCODE-distal
- ZNF775: ENCODE-proximal
- GFM2: ENCODE-distal
- FBXO31: ENCODE-proximal
- ADGRG6: ENCODE-proximal
- NELFCD: ENCODE-proximal
- TMEM51: DoRothEA, ENCODE-proximal, ReMap
- A2M: ENCODE-proximal
- EPB41L2: ARACNe-GTEx, DoRothEA, ENCODE-distal, ReMap
- SYNGR4: ENCODE-proximal
- CLIC1: ENCODE-proximal
- SRRM1: ENCODE-distal
- ZNF587: ENCODE-distal
- TES: ENCODE-proximal
- ITIH2: ENCODE-proximal
- NSMCE1: ENCODE-proximal
- DSP: ENCODE-proximal
- CPPED1: ENCODE-proximal
- AIG1: ENCODE-distal
- ARSB: ENCODE-proximal
- COG1: ENCODE-proximal
- MAGEA2B: ENCODE-distal
- PHTF2: ENCODE-proximal
- POR: ENCODE-proximal
- MAGEB2 (MAGE family member B2): ENCODE-distal
- YAP1: ARACNe-GTEx, DoRothEA, ENCODE-proximal, ReMap
- LATS1: ENCODE-distal
- PEX1 (peroxisomal biogenesis factor 1): ENCODE-proximal
- DSCR8: ENCODE-distal
- CXADR: ENCODE-distal
- CPB2: ENCODE-proximal
- ZKSCAN5: ENCODE-proximal
- OGDH (oxoglutarate dehydrogenase): ENCODE-proximal
- JPT2: ENCODE-proximal
- ZNF142: ENCODE-proximal
- FGG: ENCODE-proximal
- KDM5B: ENCODE-distal
- FGA: ENCODE-proximal
- DISP3: ENCODE-proximal
- ATR (ATR checkpoint kinase): ENCODE-proximal
- GPR171: ENCODE-proximal
- H4C9: ENCODE-distal
- SEPTIN9: ENCODE-proximal
- PAM: ENCODE-proximal
- NDC1: ENCODE-distal
- VPS13C (vacuolar protein sorting 13 homolog C): ENCODE-proximal
- LAPTM5: ENCODE-distal
- DUSP6: ENCODE-proximal
- RRP7A: ENCODE-proximal
- CDK5: ENCODE-proximal
- LUZP4: ENCODE-distal
- ASH2L: ENCODE-distal
- MTSS2 (MTSS I-BAR domain containing 2): ENCODE-proximal
- SUN5: ENCODE-proximal
- APOH: ENCODE-proximal
- SLC16A3: ENCODE-proximal
- PSMD8: ENCODE-proximal
- SRP54: ENCODE-proximal
- DCP2 (decapping mRNA 2): ENCODE-distal
- TEX15: ENCODE-distal
- STAT5B: ENCODE-distal
- ANG: ENCODE-proximal
- PCM1: ENCODE-proximal
- NFE2: ENCODE-proximal
- ADK: ENCODE-proximal
- PLEKHA8P1: ENCODE-proximal
- HAUS8: ENCODE-proximal
- PPIP5K2: ENCODE-distal
- PDIK1L: ENCODE-distal
- ZNF217: ENCODE-proximal
- PRPF8: DoRothEA, ENCODE-proximal, ReMap
- RO60: ENCODE-distal
- GAGE2D: ENCODE-distal
- H2BC6 (H2B clustered histone 6): ENCODE-distal
- ADD2: ENCODE-distal
- MBL2 (mannose binding lectin 2): ENCODE-proximal
- ZNF503: ENCODE-proximal
- NOSTRIN: ENCODE-distal
- SLC2A8: ENCODE-proximal
- TMEM212: ENCODE-proximal
- PDIA4: ENCODE-proximal
- ACVR1C: ENCODE-proximal
- BCL2 (BCL2 apoptosis regulator): ARACNe-GTEx, CollecTRI, DoRothEA, TRRUST; PMID 23671559
- CTSZ: ENCODE-proximal
- CPLX2: DoRothEA, ENCODE-proximal, ReMap
- LINC03040: ENCODE-proximal
- MED1 (mediator complex subunit 1): ENCODE-proximal
- DDX5: ENCODE-proximal
- SMIM29 (small integral membrane protein 29): ENCODE-proximal
- PSMA6: DoRothEA, ENCODE-proximal, ReMap
- RIPOR3: ENCODE-distal
- H2BC21: ENCODE-distal
- PUM1 (pumilio RNA binding family member 1): ENCODE-proximal
- PLA2G2E: ENCODE-proximal
- TTC31: ENCODE-proximal
- SLC6A12 (solute carrier family 6 member 12): ENCODE-proximal
- CTIF: DoRothEA, ENCODE-proximal, ReMap
- SPINK1: ENCODE-proximal
- INSIG2: ENCODE-proximal
- SLC13A3: ENCODE-distal
- TMEM126B: ENCODE-distal
- HNRNPUL1: ENCODE-proximal
- ZNF823: ENCODE-proximal
- DEFA6 (defensin alpha 6): CollecTRI, DoRothEA, TRRUST; PMID 19221600
- SMPD3: ENCODE-proximal
- PSMG2: ENCODE-distal
- SUDS3: ENCODE-distal
- ANAPC13: ENCODE-proximal
- AKT2: ENCODE-proximal
- TMX4: ENCODE-proximal
- ACTR1A: ENCODE-proximal
- NOTUM: CollecTRI, DoRothEA, ENCODE-proximal, TRRUST; PMID 18429952
- STAU1: ENCODE-proximal
- DCP1B: ENCODE-proximal
- ARPP19: ENCODE-proximal
- SSR2: ENCODE-proximal
- SMAD6: DoRothEA, ENCODE-proximal, ReMap
- RALGAPA1 (Ral GTPase activating protein catalytic subunit alpha 1): ENCODE-proximal
- AHSG: ENCODE-proximal
- PHOSPHO1: ENCODE-proximal
- HDAC1 (histone deacetylase 1): DoRothEA, ENCODE-distal, ReMap
- TLE3: DoRothEA, ENCODE-proximal, ReMap

Transcription factor: TCF4 (transcription factor 4)
